rebeccamycin biosynthesis (MetaCyc pathway)

8 reactions in ModelSEED biochemistry, ordered through shared intermediates.

1. 4 NADH + 4 O2 + 6 H+ + 3,4-Bis(7-chloroindol-3-yl)pyrrole-2,5-dicarboxylate => 6 H2O + 4 NAD + 2 CO2 + Dichloroarcyriaflavin A
  dichlorochromopyrrolate,NADH:oxygen 2,5-oxidoreductase (dichloroarcyriaflavin A-forming), rxn16411; EC 1.13.12.17
2. D-Glucose + Dichloroarcyriaflavin A <=> H2O + 4'-O-Demethylrebeccamycin
  unnamed reaction, rxn46459; EC 4.3.3.5; dG'0 3.2 +/- 0.5 kcal/mol (eQuilibrator)
3. H2O + 4'-O-Demethylrebeccamycin <=> beta-D-Glucose + Dichloroarcyriaflavin A
  4'-demethylrebeccamycin D-glucose-lyase, rxn16412; EC 4.3.3.5; dG'0 -3.1 +/- 0.5 kcal/mol (eQuilibrator)
4. O2 + L-Tryptophan + H+ + Cl- + FADH2 => 2 H2O + FAD + 7-Chloro-L-tryptophan
  L-tryptophan:FADH2 oxidoreductase (7-halogenating), rxn16414; EC 1.14.14.7, 1.14.19.9
5. O2 + 7-Chloro-L-tryptophan => H2O2 + 2-Imino-3-(7-chloroindol-3-yl)propanoate
  7-chloro-L-tryptophan:oxygen oxidoreductase, rxn16404; EC 1.4.3.23
6. H2O2 + 2 2-Imino-3-(7-chloroindol-3-yl)propanoate => 2 H2O + 3,4-bis(7-chloro-1H-indol-3-yl)-2,5-diiminohexanedioate
  unnamed reaction, rxn46667; EC 1.21.98.2
7. NH3 + H+ + 3,4-Bis(7-chloroindol-3-yl)pyrrole-2,5-dicarboxylate => 3,4-bis(7-chloro-1H-indol-3-yl)-2,5-diiminohexanedioate
  unnamed reaction, rxn45703
8. S-Adenosyl-L-methionine + 4'-O-Demethylrebeccamycin <=> S-Adenosyl-homocysteine + H+ + Rebeccamycin
  S-adenosyl-L-methionine:demethylrebeccamycin-D-glucose O-methyltransferase, rxn16413; EC 2.1.1.164

Classes: Antibiotic Biosynthesis; Secondary Metabolite Biosynthesis